Organism: Homo sapiens

Steps, following the curated links (steps without a link are placed after those that make their inputs):

Step 1. Formation of Cyclin E:Cdk2 complexes
Inputs: CCNE + Cdk2
Outputs: Cyclin E:CDK2
Takes place in: cytosol
The E-type cyclins and Cyclin-Dependent Kinase 2 control the transition from G1 to S phase. Cdk2 is competent to carry out the necessary reactions only when complexed with Cyclin E.
Where:
  CCNE = any of CCNE1, CCNE2
  Cyclin E:CDK2 = complex of CCNE, Cdk2
Evidence (PubMed): 7799941
Follows, from another pathway: CCNE1 gene transcription is stimulated by E2F1
Followed by: step 2

Step 2. Translocation of Cyclin E:Cdk2 complex to the nucleus
Inputs: Cyclin E:CDK2 [cytosol]
Outputs: Cyclin E:Cdk2 complexes [nucleoplasm]
Follow their formation, the Cyclin E:Cdk2 complexes are translocated to the nucleus.
Where:
  Cyclin E:Cdk2 complexes = complex of Cdk2, Cyclin E
  Cyclin E = any of CCNE2, CCNE1
Evidence (PubMed): 11907280
Followed by: step 11, step 3, step 7

Step 3. Phosphorylation of Cyclin E:CDK2 complexes by WEE1
Inputs: ATP + Cyclin E:Cdk2 complexes
Outputs: Cyclin E:p-CDK2 + ADP
Takes place in: nucleoplasm
Catalyst: Wee1, protein tyrosine kinase activity (EC 2.7.10.2)
Positive regulators: CABLES1
WEE1 phosphorylates CDK2, inhibiting entry into S-phase (Watanabe et al., 1995; Wu et al., 2001). WEE1-mediated phosphorylation of CDK2 is enhanced in the presence of CABLES1, which can form a complex with CDK2 bound to cyclin E (CCNE) or cyclin A (CCNA) (Wu et al. 2001).
Where:
  Cyclin E:p-CDK2 = complex of Cyclin E, p-CDK2
  p-CDK2: with phosphorylated residue
Evidence (PubMed): 11585773, 7743995
Followed by: step 6

Step 4. MYC:MAX binds the CDC25A gene
Inputs: MYC:MAX + CDC25A gene
Outputs: MYC:MAX:CDC25A gene
Takes place in: nucleoplasm
The MYC:MAX heterodimer binds to MYC response elements in the first and second intron of the CDC25A gene (Galaktionov et al. 1996).
Where:
  MYC:MAX = complex of MAX, MYC
  MYC:MAX:CDC25A gene = complex of MYC:MAX, CDC25A gene
Evidence (PubMed): 8700224
Follows, from another pathway: MYC trancscription is negatively regulated by SMAD2/3:SMAD4:RBL1:E2F4/5:DP1/2 complex; NOTCH1 stimulates MYC transcription; TCF7L1/TCF7L2/LEF1:CTNNB1 promote transcription of the MYC gene
Followed by: step 5

Step 5. The CDC25A gene transcription is stimulated by MYC and E2F1 and inhibited by the DREAM complex
Inputs: CDC25A gene
Outputs: Cdc25A
Takes place in: nucleoplasm
Positive regulators: E2F1:TFDP1,TFDP2:CDC25A gene (active unit: DP1/2:E2F1) | MYC:MAX:CDC25A gene (active unit: MYC:MAX)
Inhibited by: DREAM complex:CDC25A gene (active unit: DREAM complex)
Binding of the MYC:MAX heterodimer to MYC response elements in the first and second intron of the CDC25A gene activates CDC25A transcription in mid to late G1 (Galaktionov et al. 1996).
Transcription of the CDC25A gene can be directly activated by E2F1 (DeGregori et al. 1995, Vigo et al. 1999).
Transcription of the CDC25A gene is directly inhibited by the DREAM complex (Litovchick et al. 2007).
Where:
  E2F1:TFDP1,TFDP2:CDC25A gene = complex of DP1/2:E2F1, CDC25A gene
  DP1/2:E2F1 = complex of E2F1, TFDP1,TFDP2
  TFDP1,TFDP2 = any of TFDP1, TFDP2
  DREAM complex:CDC25A gene = complex of DREAM complex, CDC25A gene
  DREAM complex = complex of p130:E2F4/5:DP1/2, p-MuvB complex
  p130:E2F4/5:DP1/2 = complex of TFDP1,TFDP2, RBL2, E2F4/5
  E2F4/5 = any of E2F4, E2F5
  p-MuvB complex = complex of p-S28-LIN52, RBBP4, LIN37, LIN54, LIN9
  p-S28-LIN52: with O-phospho-L-serine at 28
Evidence (PubMed): 8700224, 7623816, 17531812, 10454584
Follows, from another pathway: DREAM complex binds the CDC25A gene promoter; E2F1 binds the CDC25A gene promoter
Followed by: step 6
Leads on, in another pathway, to: CDC25A dephosphorylates CCNA:CDK1; Cdc25A mediated dephosphorylation of Cyclin A:phospho-Cdk2

Step 6. Dephosphorylation of Cyclin E:Cdk2 complexes by Cdc25A
Inputs: Cyclin E:p-CDK2 + H2O
Outputs: Pi + Cyclin E:Cdk2 complexes
Takes place in: nucleoplasm
Catalyst: Cdc25A, phosphoprotein phosphatase activity (EC 3.1.3.55)
Cdc25A dephosphorylates Cdk2 and activates cyclin E-Cdk2 and cyclin A-Cdk2 kinases (Blomberg and Hoffmann, 1999).
Evidence (PubMed): 10454565
Followed by: Phosphorylation of proteins involved in G1/S transition by active Cyclin E:Cdk2 complexes, step 11, step 7

Step 7. CAK-mediated phosphorylation of Cyclin E:Cdk2
Inputs: ATP + Cyclin E:Cdk2 complexes
Outputs: ADP + Cyclin E:p-T160-CDK2
Takes place in: nucleoplasm
Catalyst: CAK, protein serine/threonine kinase activity (EC 2.7.11.-)
Phosphorylation of cyclin-dependent kinases (CDKs) by the CDK-activating kinase (CAK) is required for the activation of the CDK kinase activity. The association of p21/p27 with the Cyclin A/E:Cdk2 complex prevents CAK mediated phosphorylation of Cdk2 (Aprelikova et al., 1995).
Where:
  Cyclin E:p-T160-CDK2 = complex of p-T160-CDK2, Cyclin E
  p-T160-CDK2: with O-phospho-L-threonine at 160
  CAK = complex of CDK7, MNAT1, CCNH
Evidence (PubMed): 7629134
Follows, from another pathway: Degradation of ubiquitinated p27/p21 by the 26S proteasome
Followed by: Phosphorylation of proteins involved in G1/S transition by active Cyclin E:Cdk2 complexes, step 8

Step 8. Association of Rb with Cyclin E:Cdk2 complexes
Inputs: Cyclin E:p-T160-CDK2 + monophosphorylated RB1
Outputs: CCNE:p-T160-CDK2:hypophosphorylated RB1
Takes place in: nucleoplasm
pRB contains, in its C terminus, a cyclin-cdk interaction motif like that found in E2F1 and p21 that enables it to be recognized and phosphorylated by cyclin-cdk complexes.
Where:
  monophosphorylated RB1 = any of p-S230-RB1, p-S249-RB1, p-T252-RB1, p-S608-RB1, p-S612-RB1, p-S780-RB1, p-S788-RB1, p-S795-RB1, p-S807-RB1, p-S811-RB1, p-T356-RB1, p-T373-RB1, p-T821-RB1, p-T826-RB1
  p-S230-RB1: with O-phospho-L-serine at 230
  p-S249-RB1: with O-phospho-L-serine at 249
  p-T252-RB1: with O-phospho-L-threonine at 252
  p-S608-RB1: with O-phospho-L-serine at 608
  p-S612-RB1: with O-phospho-L-serine at 612
  p-S780-RB1: with O-phospho-L-serine at 780
  p-S788-RB1: with O-phospho-L-serine at 788
  p-S795-RB1: with O-phospho-L-serine at 795
  p-S807-RB1: with O-phospho-L-serine at 807
  p-S811-RB1: with O-phospho-L-serine at 811
  p-T356-RB1: with O-phospho-L-threonine at 356
  p-T373-RB1: with O-phospho-L-threonine at 373
  p-T821-RB1: with O-phospho-L-threonine at 821
  p-T826-RB1: with O-phospho-L-threonine at 826
  CCNE:p-T160-CDK2:hypophosphorylated RB1 = complex of Cyclin E:p-T160-CDK2, monophosphorylated RB1
Evidence (PubMed): 9482921, 9891042
Follows, from another pathway: Cyclin D:CDK4/6 phosphorylates RB1 and prevents RB1 binding to E2F1/2/3:DP1/2 complexes
Leads on, in another pathway, to: Cyclin E:CDK2-mediated phosphorylation of RB1

Step 9. Translocation of p27 to the nucleoplasm
Inputs: CDKN1B [cytosol]
Outputs: CDKN1B [nucleoplasm]
p27 translocates to the nucleoplasm where it associates with CyclinE:Cdk2 complexes. Localization of p27 to the nucleus is necessary to inhibit Cdk activation by Cdk-activating kinase.
Evidence (PubMed): 9632134
Followed by: step 11
Leads on, in another pathway, to: Inactivation of Cyclin A:Cdk2 complexes by p27/p21

Step 10. Translocation of p21 to the nucleus
Inputs: CDKN1A [cytosol]
Outputs: CDKN1A [nucleoplasm]
p21 associates with and inhibits Cyclin:Cdk complexes in the nucleus.
Evidence (PubMed): 9632134
Followed by: step 11
Leads on, in another pathway, to: Inactivation of Cyclin A:Cdk2 complexes by p27/p21

Step 11. Inactivation of Cyclin E:Cdk2 complexes by p27/p21
Inputs: p21,p27 + Cyclin E:Cdk2 complexes
Outputs: Cyclin E:CDK2:p21,p27
Takes place in: nucleoplasm
Catalyst: p21,p27, cyclin-dependent protein serine/threonine kinase inhibitor activity
During G1, the activity of cyclin-dependent kinases (CDKs) is controlled by the CDK inhibitors (CKIs) CDKN1A (p21) and CDKN1B (p27), thereby preventing premature entry into S phase (see Guardavaccaro and Pagano, 2006). The efficient recognition and ubiquitination of p27 by the SCF (Skp2) complex requires the formation of a trimeric complex containing p27 and cyclin E/A:Cdk2.
Where:
  p21,p27 = any of CDKN1A, CDKN1B
  Cyclin E:CDK2:p21,p27 = complex of p21,p27, Cyclin E:Cdk2 complexes
Evidence (PubMed): 16262255, 10323868, 16600864, 8242751
Follows, from another pathway: PCBP4 modulates CDKN1A translation; Transcriptional activation of CDKN1A by TP53 is inhibited by EP400
Leads on, in another pathway, to: Cyclin E/A:Cdk2-mediated phosphorylation of p27/p21

Step 12. AKT phosphorylates p21Cip1 and p27Kip1
Inputs: p21,p27 + ATP
Outputs: ADP + p-T-CDKN1A/B
Takes place in: cytosol
Catalyst: Active AKT, protein serine/threonine kinase activity (active unit: Active AKT) (EC 2.7.11.-)
Phosphorylation of p27Kip1 at T157 and of p21Cip1 at T145 by AKT leads to their retention in the cytoplasm, segregating these cyclin-dependent kinase (CDK) inhibitors from cyclin-CDK complexes.
Where:
  p-T-CDKN1A/B = any of p-T145-CDKN1A, p-T157-CDKN1B
  p-T145-CDKN1A: with O-phospho-L-threonine at 145
  p-T157-CDKN1B: with O-phospho-L-threonine at 157
  Active AKT = any of p-T308,S473-AKT1, p-T309,S474-AKT2, p-T305,S472-AKT3
  p-T308,S473-AKT1: with O-phospho-L-threonine at 308, O-phospho-L-serine at 473
  p-T309,S474-AKT2: with O-phospho-L-threonine at 309, O-phospho-L-serine at 474
  p-T305,S472-AKT3: with O-phospho-L-threonine at 305, O-phospho-L-serine at 472
Evidence (PubMed): 12244303, 11231573
Follows, from another pathway: PDPK1 phosphorylates AKT at T308

Members (sub-pathways included) (73): ADRM1, AKT1, AKT2, AKT3, CABLES1, CCNA1, CCNA2, CCND1, CCNE1, CCNE2, CCNH, CDC25A, CDK2, CDK4, CDK7, CDKN1A, CDKN1B, CKS1B, CUL1, E2F1, E2F4, E2F5, LIN37, LIN52, LIN54, LIN9, MAX, MNAT1, MYC, PSMA1, PSMA2, PSMA3, PSMA4, PSMA5, PSMA6, PSMA7, PSMB1, PSMB2, PSMB3, PSMB4, PSMB5, PSMB6, PSMB7, PSMC1, PSMC2, PSMC3, PSMC4, PSMC5, PSMC6, PSMD1, PSMD11, PSMD12, PSMD13, PSMD14, PSMD2, PSMD3, PSMD6, PSMD7, PSMD8, PTK6, RB1, RBBP4, RBL2, RPS27A, SEM1, SKP1, SKP2, TFDP1, TFDP2, UBA52, UBB, UBC, WEE1

These steps make up the pathway: Cyclin E associated events during G1/S transition
Reactome R-HSA-69202

Part of: G1/S Transition
Contains the pathways:
- Phosphorylation of proteins involved in G1/S transition by active Cyclin E:Cdk2 complexes
- SCF(Skp2)-mediated degradation of p27/p21

The transition from the G1 to S phase is controlled by the Cyclin E:Cdk2 complexes. As the Cyclin E:Cdk2 complexes are formed, the Cdk2 is phosphorylated by the Wee1 and Myt1 kinases. This phosphorylation keeps the Cdk2 inactive. In yeast this control is called the cell size checkpoint control. The dephosphorylation of the Cdk2 by Cdc25A activates the Cdk2, and is coordinated with the cells reaching the proper size, and with the DNA synthesis machinery being ready. The Cdk2 then phosphorylates G1/S specific proteins, including proteins required for DNA replication initiation. The beginning of S-phase is marked by the first nucleotide being laid down on the primer during DNA replication at the early-firing origins.Failure to appropriately regulate cyclin E accumulation can lead to accelerated S phase entry, genetic instability, and tumorigenesis. The amount of
cyclin E protein in the cell is controlled by ubiquitin-mediated proteolysis (see Woo, 2003).This pathway has not yet been annotated in Reactome.